Plekha4, pleckstrin homology domain containing, family A (phosphoinositide binding specific) member 4 (Rattus norvegicus)

Lipid-related gene in the LIPID MAPS Proteome Database (LMP013299). Gene ID 308584. UniProt P60669.

Alternate names: pleckstrin homology domain-containing family A member 4; PEPP-1; PH domain-containing family A member 4; phosphoinositol 3-phosphate-binding protein 1; pleckstrin homology domain containing family A member 4;
Map Location: 1q22
Summary: human homolog is a phosphatidylinositol-three-phosphate-binding protein [RGD, Feb 2006]
Function: Binds specifically to phosphatidylinositol 3-phosphate (PtdIns3P), but not to other phosphoinositides
Similarity: Contains 1 PH domain. {ECO:0000255 PROSITE- ProRule:PRU00145}.
Subcellular Location: Cytoplasm . Membrane {ECO:0000305}; Peripheral membrane protein .
GO function: lipid binding (IEA)
GO component: cytoplasm (IEA); membrane (IEA)
Domains: Pleckstrin homology domain; Pleckstrin homology-like domain